Relations of Homo sapiens STIP1 in Comparative Toxicogenomics Database, through Pathway Commons
This database curates links between chemicals and genes. Its gene-to-gene pairs are inferred by rule, often only because both genes are linked to the same chemical, so the cited papers may not show a direct effect.

STIP1 has its expression controlled by INS [PMID 28628672]; PIK3CA [PMID 20453058]; PPARA [PMID 19710929].
STIP1 has its state changed by ABCC1 [PMID 12018890, 23052202, 26598702]; AQP9 [PMID 15336539, 16968895, 19100828, 23563754, 25953102, 26598702]; ATOX1 [PMID 15359738, 32278528]; ATP7A [PMID 11350187, 14985339, 15359738, 15467011, 15923132, 21336677 and 5 more]; ATP7B [PMID 15359738, 16549536, 24368744, 24522273, 32278528]; CLDN3 [PMID 15359738, 23053666]; CLDN4 [PMID 15359738, 23053666]; CSF3 [PMID 22940758, 26598702]; MTHFR [PMID 15359738, 24583748]; OGA; SCO1 [PMID 15359738, 21563821]; SCO2 [PMID 15359738, 21563821, 23345593]; SELENBP1 [PMID 15359738, 23720494]; SLC2A1 [PMID 17064664, 26598702]; SLC31A1 [PMID 15359738, 25594011, 32278528]; SLC31A2 [PMID 15359738, 24522273]; SMIM1 [PMID 15359738, 23720494].
STIP1 is affected by 1-chloro-2,4-dinitrobenzene [PMID 29267982]; 17alpha-ethynylestradiol [PMID 27344345]; 17beta-estradiol [PMID 14664709, 20106945]; 17beta-hydroxy-17-methylestra-4,9,11-trien-3-one [PMID 17152098, 17440980]; 2,2',4,4'-Tetrabromodiphenyl ether [PMID 31675489]; 3-isobutyl-1-methyl-7H-xanthine [PMID 28628672]; Arsenic Trioxide [PMID 26598702]; CGP 52608 [PMID 28238834]; Copper; FR900359 [PMID 37730182]; Mecamylamine [PMID 16949557]; Nicotine [PMID 16949557]; Resveratrol [PMID 23557933, 23724044]; Vincristine [PMID 23649840]; Zinc deficiency [PMID 12888634, 18593933]; acrylamide [PMID 28959563, 32763439]; aflatoxin B1 [PMID 22100608]; benzatropine [PMID 34122009]; benzo[a]pyrene [PMID 27901495]; benzo[a]pyrene diol epoxide I [PMID 20018196, 20382639]; bicalutamide [PMID 15638997]; bisphenol F [PMID 28628672]; bortezomib [PMID 17895889, 20977926]; butanal [PMID 26079696]; cadmium sulfate [PMID 12064557, 14676411].
STIP1 is affected by calycosin [PMID 24455688]; cannabidiol [PMID 27714895]; celastrol [PMID 17010675]; chenodeoxycholic acid [PMID 32152650]; chloropicrin [PMID 26352163]; cisplatin [PMID 27594783]; clozapine [PMID 34122009]; copper(II) sulfate [PMID 19549813]; coumarin [PMID 35688186]; coumestrol [PMID 19167446]; cyclosporin A [PMID 20106945, 32152650]; deoxycholic acid [PMID 32152650]; dexamethasone [PMID 28628672]; diazinon [PMID 22964155]; diethylstilbestrol [PMID 36621641]; doxorubicin [PMID 29385562]; emodin [PMID 16045814]; enzyme inhibitor [PMID 23301498]; ethyl methanesulfonate [PMID 23649840]; formaldehyde [PMID 23649840]; gedunin [PMID 17010675]; glycochenodeoxycholic acid [PMID 32152650]; glycocholic acid [PMID 32152650]; glycodeoxycholic acid [PMID 32152650]; haloperidol [PMID 34122009].
STIP1 is affected by indometacin [PMID 28628672]; isotretinoin [PMID 18769122]; ivermectin [PMID 32959892]; methyl methanesulfonate [PMID 23649840]; naphthoquinone [PMID 23811387]; nickel atom [PMID 23195993, 24768652]; paclitaxel [PMID 15907983]; paracetamol [PMID 21420995]; perfluorooctanoic acid [PMID 22609092]; pirinixic acid [PMID 19710929]; piroxicam [PMID 21858171]; ribonucleotide; silicon dioxide [PMID 25351596, 25895662]; sodium arsenite [PMID 29361514, 34032870]; tubocurarine [PMID 16949557]; tunicamycin [PMID 29453283]; vorinostat [PMID 20543569].
STIP1 is in a complex with RORA.